Reaction class: C1b-C6a:C1d+*+*-*+O6a+O6a:C8y-C8y
KEGG reaction class RC02934 (atom-type changes at the reaction centre, the different atoms and the matched atoms)

Substrate-product pairs
- 4-Hydroxybenzoate / 2,3-Bis(4-hydroxyphenyl)-1,2-propanediol

Reactions
- 2,3-Bis(4-hydroxyphenyl)-1,2-propanediol <=> 4-Hydroxyphenacyl alcohol + 4-Hydroxybenzoate (R06889)

Pathways
- Bisphenol degradation (rn00363)
- Microbial metabolism in diverse environments (rn01120)
